BTNL9
Organism: Homo sapiens
Identifier: Q6UXG8
Protein name: Butyrophilin-like protein 9

Regulation collected from pathway and interaction resources:
- IL6R (Interleukin-6 receptor subunit alpha) acts on BTNL9 [Cellinker, Wojtowicz2020; PMID 32822567]

Intercellular roles and location: adhesion, cell adhesion, cell surface, cell surface ligand, extracellular, plasma membrane, plasma membrane transmembrane, receptor, transmembrane